PhhR - Pseudomonadaceae
Pseudomonadaceae, RegPrecise 3

Biological process: Aromatic amino acid metabolism
Effector: Tyrosine; Phenylalanine
Regulator family: TyrR
Regulator type: Transcription factor
Regulation mode: activator (repressor)
Genomes: Pseudomonas putida KT2440 (3 genes); Pseudomonas aeruginosa PAO1 (5 genes); Pseudomonas fluorescens Pf-5 (4 genes); Pseudomonas syringae pv. tomato str. DC3000 (3 genes); Pseudomonas stutzeri A1501 (9 genes); Pseudomonas entomophila L48 (4 genes); Pseudomonas mendocina ymp (9 genes)
Most common sites: TTGTCAGCTTATCTTTACGA, TCGTAAAGATAAGCTGACAA, CTGTCACATATTCTTGACGG, CCGTCAAGAATATGTGACAG, TCGTAACGATAATTTTACAA, TTGTAAAATTATCGTTACGA

Regulated gene orthologs, most conserved first:
- phhR (Phenylalanine degradation transcriptional activator, TyrR family): 7 of 7 genomes (PP4489, PA0873, PFL_1612, PSPTO1823, PST_3561, PSEEN3891, Pmen_3111)
- phhA (Phenylalanine-4-hydroxylase (EC 1.14.16.1)): 7 of 7 genomes (PP4490, PA0872, PFL_1611, PSPTO1822, PST_3562, PSEEN3892, Pmen_3112)
- phhB (Pterin-4-alpha-carbinolamine dehydratase (EC 4.2.1.96)): 7 of 7 genomes (PP4491, PA0871, PFL_1610, PSPTO1821, PST_3563, PSEEN3893, Pmen_3113)
- phhC (Aromatic-amino-acid aminotransferase (EC 2.6.1.57)): 5 of 7 genomes (PA0870, PFL_1609, PST_3564, PSEEN3894, Pmen_3114)
- hpd (4-hydroxyphenylpyruvate dioxygenase (EC 1.13.11.27)): 3 of 7 genomes (PA0865, PST_0869, Pmen_1696)
- hmgA (Homogentisate 1,2-dioxygenase (EC 1.13.11.5)): 2 of 7 genomes (PST_0870, Pmen_1697)
- hmgC (Fumarylacetoacetase (EC 3.7.1.2)): 2 of 7 genomes (PST_0871, Pmen_1698)
- hmgB (Maleylacetoacetate isomerase (EC 5.2.1.2)): 2 of 7 genomes (PST_0872, Pmen_1699)
- COG0733 (Predicted 4-Hydroxyphenylpyruvate transporter, SNF family): 2 of 7 genomes (PST_0873, Pmen_1700)
